Events in order:
1. Molecular initiating event: Decreased, PPAR-alpha activation [molecular level]
2. Molecular initiating event: Decreased, PPAR-beta activation [molecular level]
3. Molecular initiating event: Decreased, PPAR-gamma activation [molecular level]
4. Key event: Decreased, HSD17B10 expression [cellular level]
5. Key event: Decreased, 3-hydroxyacyl-CoA dehydrogenase type-2 activity [cellular level]
6. Key event: Decrease, Fatty acid beta-oxidation [cellular level]
7. Key event: Accumulation, Fatty acid [organ level]
8. Adverse outcome: Increase, Liver steatosis [organ level]

Causal links:
- Decreased, PPAR-alpha activation leads to Decreased, HSD17B10 expression (adjacent, evidence moderate)
- Decreased, PPAR-beta activation leads to Decreased, HSD17B10 expression (adjacent, evidence moderate)
- Decreased, PPAR-gamma activation leads to Decreased, HSD17B10 expression (adjacent, evidence moderate)
- Decreased, HSD17B10 expression leads to Decreased, 3-hydroxyacyl-CoA dehydrogenase type-2 activity (adjacent, evidence high)
- Decreased, 3-hydroxyacyl-CoA dehydrogenase type-2 activity leads to Decrease, Fatty acid beta-oxidation (adjacent, evidence high)
- Decrease, Fatty acid beta-oxidation leads to Accumulation, Fatty acid (adjacent, evidence high)
- Accumulation, Fatty acid leads to Increase, Liver steatosis (adjacent, evidence high)

Name: Peroxisomal Fatty Acid Beta-Oxidation Inhibition Leading to Steatosis
Adverse outcome pathway 36, AOP-Wiki

Regulatory relevance (Increase, Liver steatosis):
Steatosis is a regulatory endpoint and has been used as an endpoint in many US EPA assessments, including IRIS assessments.

Overall assessment:
Consider the following criteria (may include references to KE Relationship pages): 1. concordance of dose-response relationships; 2. temporal concordance among the key events and adverse effect; 3. strength, consistency, and specificity of association of adverse effect and initiating event; 4. biological plausibility, coherence, and consistency of the experimental evidence; 5. alternative mechanisms that logically present themselves and the extent to which they may distract from the postulated AOP. It should be noted that alternative mechanisms of action, if supported, require a separate AOP; 6. uncertainties, inconsistencies and data gaps.